Network: P1/Pk/P/NOR all negative (P null)
KEGG network element N01698, Homo sapiens
Type: Variant

Definition
LacCer // A4GALT*p

Steps
(1) The allele A4GALT*p (A4GALT*) does not act on LacCer (Lactosylceramide).

Variants
  53947v4 (A4GALT*p)  A4GALT p allele

Metabolites
  Lactosylceramide (G00092)

Genes
  A4GALT; alpha 1,4-galactosyltransferase (P blood group) (GeneID 53947)

Network maps
  Blood group carbohydrate antigen biosynthesis (nt06035)

Pathways
  Glycosphingolipid biosynthesis - globo and isoglobo series (hsa00603)

References
  Furukawa K et al. Molecular basis for the p phenotype. Identification of distinct and multiple mutations in the alpha 1,4-galactosyltransferase gene in Swedish and Japanese  individuals. J Biol Chem 275:37752-6 (2000) doi:10.1074/jbc.C000625200
